Pathway: (R)-pantothenate biosynthesis
Organism: Burkholderia pseudomallei (strain 668)

Class: Cofactor biosynthesis

Sub-pathway: (R)-pantoate from 3-methyl-2-oxobutanoate
Step 1 of 2: 3-methyl-2-oxobutanoate hydroxymethyltransferase, gene panB (BURPS668_3274), UniProt A3ND64, EC 2.1.2.11
  (6R)-5,10-methylene-5,6,7,8-tetrahydrofolate + 3-methyl-2-oxobutanoate + H2O = 2-dehydropantoate + (6S)-5,6,7,8-tetrahydrofolate [RHEA:11824]
  Cofactors: Mg(2+)
  Location: Cytoplasm
  Evidence for the pathway: by sequence model

Sub-pathway: beta-alanine from L-aspartate
Step 1 of 1: Aspartate 1-decarboxylase, gene panD (BURPS668_1042), UniProt A3N6X1, EC 4.1.1.11
  L-aspartate + H(+) = beta-alanine + CO2 [RHEA:19497]
  Cofactors: pyruvate
  Location: Cytoplasm
  Function: Catalyzes the pyruvoyl-dependent decarboxylation of aspartate to produce beta-alanine.
  Evidence for the pathway: by sequence model

Sub-pathway: (R)-pantothenate from (R)-pantoate and beta-alanine
Step 1 of 1: Pantothenate synthetase, gene panC (BURPS668_1043), UniProt A3N6X2, EC 6.3.2.1
  (R)-pantoate + beta-alanine + ATP = (R)-pantothenate + AMP + diphosphate + H(+) [RHEA:10912]
  Location: Cytoplasm
  Evidence for the pathway: by sequence model
